MAN1B1-DT (Homo sapiens): relations recorded in Comparative Toxicogenomics Database

MAN1B1-DT is affected by N,N-diethyl-m-toluamide [PMID 28991164]; butanal [PMID 26079696]; cadmium atom [PMID 35301059]; fipronil [PMID 28991164]; perfluorononanoic acid [PMID 32588087].